MNXR196904: reaction in the MetaNetX namespace

Reaction: 3,5-dimethylorsellinate + a reduced two electron carrier + O2 = 4,6-dihydroxy-2-(hydroxymethyl)-3,5-dimethylbenzoate + Acceptor + H2O
Not balanced or not checked.
Compounds:
- 3,5-dimethylorsellinate (MNXM147761; chebi:131856), C10H11O4, charge -1, SMILES CC1=C(O)C(C)=C(O)C(C(=O)[O-])=C1C
- a reduced two electron carrier (MNXM36; metacycM:Donor-H2), H4*, charge 0, SMILES [H][*]([H])([H])[H]
- O2 (MNXM735438; chebi:15379), O2, charge 0, SMILES O=O
- 4,6-dihydroxy-2-(hydroxymethyl)-3,5-dimethylbenzoate (MNXM147808; chebi:232429), C10H11O5, charge -1, SMILES CC1=C(O)C(C)=C(O)C(C(=O)[O-])=C1CO
- Acceptor (MNXM8975; keggC:C00028)
- H2O (WATER; mnx:WATER), H2O, charge 0, SMILES [H]O[H]

The same reaction in each source database:
- ModelSEED rxn42826: O2 + Donor-H2 + 3,5-dimethylorsellinate = H2O + Acceptor + 4,6-dihydroxy-2-(hydroxymethyl)-3,5-dimethylbenzoate
